MNXR176717: RXN-1485.c

Reaction: 2 (2R,3S)-catechin = procyanidin B3
Not balanced or not checked.
Compounds:
- (2R,3S)-catechin (MNXM734430; chebi:15600), C15H14O6, charge 0, SMILES OC1=CC2=C(C[C@H](O)[C@@H](C3=CC(O)=C(O)C=C3)O2)C(O)=C1
- procyanidin B3 (MNXM78113; chebi:75630), C30H26O12, charge 0, SMILES OC1=CC(O)=C2C(=C1)O[C@H](C1=CC=C(O)C(O)=C1)[C@@H](O)[C@@H]2C1=C2O[C@H](C3=CC=C(O)C(O)=C3)[C@@H](O)CC2=C(O)C=C1O

The same reaction in each source database:
- ModelSEED rxn23707 (RXN-1485.c): 2 Cianidanol = 2 H+ + 2,3-trans-proanthocyanidin
